elo-1, Protein ELO-1 (Caenorhabditis elegans)

Lipid-related gene in the LIPID MAPS Proteome Database (LMP007990). Gene ID 177787. UniProt G5EEE5.

Synonyms: CELE_F56H11.4
Catalytic Activity: A very-long-chain acyl-CoA + malonyl-CoA = CoA + a very-long-chain 3-oxoacyl-CoA + CO(2).
Similarity: Belongs to the ELO family.
GO function: transferase activity (IEA)
GO process: unsaturated fatty acid biosynthetic process (IMP)
GO component: integral component of membrane (IEA)
Domains: ELO family